Pathway figure: Pathway diagram of CAD genes regulating lignin biosynthesis for blueberry inoculated with N
Paper: Transcriptome and VcCADs gene family analyses reveal mechanisms of blight resistance in rabbiteye blueberry. Shan-Shan Lu, et al. Front Plant Sci. 2025;16(NA). PMC12213566, F10
Candidate Homo sapiens genes, from OCR of the figure and alias matching: PAM, LRIT1, SHCBP1, CAD, DFFB, ACOD1, TF

Caption: The pathway diagram of CAD genes regulating lignin biosynthesis for blueberry inoculated with N. parvum
